Reaction: S-adenosyl-L-homocysteine + Protein C-terminal S-farnesyl-L-cysteine methyl ester = S-adenosyl-L-methionine + Protein C-terminal S-farnesyl-L-cysteine
Not balanced or not checked.
Compounds:
- S-adenosyl-L-homocysteine (MNXM1102167; chebi:57856), C14H20N6O5S, charge 0, SMILES NC1=NC=NC2=C1N=CN2[C@@H]1O[C@H](CSCC[C@H]([NH3+])C(=O)[O-])[C@@H](O)[C@H]1O
- Protein C-terminal S-farnesyl-L-cysteine methyl ester (MNXM739085; seedM:cpd12603)
- S-adenosyl-L-methionine (MNXM1363767; chebi:59789), C15H23N6O5S, charge 1, SMILES C[S+](CC[C@H]([NH3+])C(=O)[O-])C[C@H]1O[C@@H](N2C=NC3=C2N=CN=C3N)[C@H](O)[C@@H]1O
- Protein C-terminal S-farnesyl-L-cysteine (MNXM726295; seedM:cpd12562)

The same reaction in each source database:
- ModelSEED: S-Adenosyl-L-methionine + Protein C-terminal S-farnesyl-L-cysteine = S-Adenosyl-homocysteine + Protein C-terminal S-farnesyl-L-cysteine methyl ester

Names: S-Adenosyl-L-methionine:protein-C-terminal-S-farnesyl-L-cysteine O-methyltransferase; O-methyltransferase; Protein-S isoprenylcysteine O-methyltransferase; R04496; S-Adenosyl-L-methionine:protein-C-terminal-S-farnesyl-L-cysteine; rxn36_r; protein-S-isoprenylcysteine O-methyltransferase
EC numbers: 2.1.1.100 (protein-S-isoprenylcysteine O-methyltransferase)
Source identifiers: ModelSEED rxn06710, ModelSEED rxn33099
MetaNetX MNXR148771
